Anteisoheptadecanoylcardiolipin (B. subtilis) (cpd15795) in ModelSEED biochemistry

formula C77H148O17P2, charge -2, mass 1406.0

Formed in:
- 2 Dianteisoheptadecanoylphosphatidylglycerol <=> Glycerol + Anteisoheptadecanoylcardiolipin (B. subtilis) (rxn10338)
Consumed in:
- 0.01816 phosphatidylethanolamine ditetradecanoyl + 0.07327 phosphatidylethanolamine dihexadecanoyl + 0.02483 phosphatidylethanolamine dioctadecanoyl + 0.005699 Phosphatidylglycerol ditetradecanoyl + 0.02308 Phosphatidylglycerol dihexadecanoyl + 0.007846 Phosphatidylglycerol dioctadecanoyl + 0.05369 Diisoheptadecanoylphosphatidylethanolamine + 0.1262 Dianteisoheptadecanoylphosphatidylethanolamine + 0.008684 Diisotetradecanoylphosphatidylethanolamine + 0.1459 Diisopentadecanoylphosphatidylethanolamine + 0.2473 Dianteisopentadecanoylphosphatidylethanolamine + 0.0341 Diisohexadecanoylphosphatidylethanolamine + 0.008709 Triglucosyl-1,2 dipalmitoylglycerol + 0.002095 Triglucosyl-1,2 dimyristoylglycerol + 0.003029 Triglucosyl-1,2 distearoylglycerol + 0.006468 Triglucosyl-1,2 diisoheptadecanoylglycerol + 0.0152 Triglucosyl-1,2 dianteisoheptadecanoylglycerol + 0.001002 Triglucosyl-1,2 diisotetradecanoylglycerol + 0.0171 Triglucosyl-1,2 diisopentadecanoylglycerol + 0.02897 Triglucosyl-1,2 dianteisopentadecanoylglycerol + 0.004053 Triglucosyl-1,2 diisohexadecanoylglycerol + 0.01694 Diisoheptadecanoylphosphatidylglycerol + 0.03982 Dianteisoheptadecanoylphosphatidylglycerol + 0.002726 Diisotetradecanoylphosphatidylglycerol + 0.04589 Diisopentadecanoylphosphatidylglycerol + 0.07776 Dianteisopentadecanoylphosphatidylglycerol + 0.01074 Diisohexadecanoylphosphatidylglycerol + 0.01447 Diglucosyl-1,2 dipalmitoylglycerol + 0.003517 Diglucosyl-1,2 dimyristoylglycerol + 0.004989 Diglucosyl-1,2 distearoylglycerol + 0.0107 Diglucosyl-1,2 diisoheptadecanoylglycerol + 0.02515 Diglucosyl-1,2 dianteisoheptadecanoylglycerol + 0.001682 Diglucosyl-1,2 diisotetradecanoylglycerol + 0.02855 Diglucosyl-1,2 diisopentadecanoylglycerol + 0.04838 Diglucosyl-1,2 dianteisopentadecanoylglycerol + 0.006735 Diglucosyl-1,2 diisohexadecanoylglycerol + 0.01119 Monoglucosyl-1,2 dipalmitoylglycerol + 0.00276 Monoglucosyl-1,2 dimyristoylglycerol + 0.003807 Monoglucosyl-1,2 distearoylglycerol + 0.008216 Monoglucosyl-1,2 diisoheptadecanoylglycerol + 0.01931 Monoglucosyl-1,2 dianteisoheptadecanoylglycerol + 0.00132 Monoglucosyl-1,2 diisotetradecanoylglycerol + 0.02224 Monoglucosyl-1,2 diisopentadecanoylglycerol + 0.03768 Monoglucosyl-1,2 dianteisopentadecanoylglycerol + 0.005208 Monoglucosyl-1,2 diisohexadecanoylglycerol + 0.002845 Palmitoyllysylphophatidylglycerol + 0.0006934 Myristoyllysylphophatidylglycerol + 0.0009777 Stearoyllysylphophatidylglycerol + 0.0021 Isoheptadecanoyllysylphophatidylglycerol + 0.004935 Anteisoheptadecanoyllysylphophatidylglycerol + 0.0003316 Isotetradecanoyllysylphophatidylglycerol + 0.005621 Isopentadecanoyllysylphophatidylglycerol + 0.009523 Anteisopentadecanoyllysylphophatidylglycerol + 0.001324 Isohexadecanoyllysylphophatidylglycerol + 0.0005977 Palmitoylcardiolipin (B. subtilis) + 0.0001484 Myristoylcardiolipin (B. subtilis) + 0.0002022 Stearoylcardiolipin (B. subtilis) + 0.0004375 Isoheptadecanoylcardiolipin (B. subtilis) + 0.001028 Anteisoheptadecanoylcardiolipin (B. subtilis) + 0.001192 Isopentadecanoylcardiolipin (B. subtilis) + 0.002019 Anteisopentadecanoylcardiolipin (B. subtilis) + 0.0002781 Isohexadecanoylcardiolipin (B. subtilis) <=> Lipid composition of B. subtilis (rxn10201)
- 6.06e-05 phosphatidylethanolamine ditetradecanoyl + 5.57e-05 phosphatidylethanolamine dihexadecanoyl + 5.15e-05 phosphatidylethanolamine dioctadecanoyl + 5.78e-05 Phosphatidylglycerol ditetradecanoyl + 5.33e-05 Phosphatidylglycerol dihexadecanoyl + 4.95e-05 Phosphatidylglycerol dioctadecanoyl + 5.35e-05 Diisoheptadecanoylphosphatidylethanolamine + 5.35e-05 Dianteisoheptadecanoylphosphatidylethanolamine + 6.06e-05 Diisotetradecanoylphosphatidylethanolamine + 5.8e-05 Diisopentadecanoylphosphatidylethanolamine + 5.8e-05 Dianteisopentadecanoylphosphatidylethanolamine + 5.57e-05 Diisohexadecanoylphosphatidylethanolamine + 5.14e-05 Diisoheptadecanoylphosphatidylglycerol + 5.14e-05 Dianteisoheptadecanoylphosphatidylglycerol + 5.78e-05 Diisotetradecanoylphosphatidylglycerol + 5.55e-05 Diisopentadecanoylphosphatidylglycerol + 5.55e-05 Dianteisopentadecanoylphosphatidylglycerol + 5.33e-05 Diisohexadecanoylphosphatidylglycerol + 2.85e-05 Palmitoylcardiolipin (B. subtilis) + 3.11e-05 Myristoylcardiolipin (B. subtilis) + 2.63e-05 Stearoylcardiolipin (B. subtilis) + 2.74e-05 Isoheptadecanoylcardiolipin (B. subtilis) + 2.74e-05 Anteisoheptadecanoylcardiolipin (B. subtilis) + 2.97e-05 Isopentadecanoylcardiolipin (B. subtilis) + 2.97e-05 Anteisopentadecanoylcardiolipin (B. subtilis) + 2.85e-05 Isohexadecanoylcardiolipin (B. subtilis) <=> Generic lipid content (rxn11921)
- 0.0003556 Anteisoheptadecanoylcardiolipin (B. subtilis) + 0.0003864 Anteisopentadecanoylcardiolipin (B. subtilis) <=> Anteisobranched cardiolipin (rxn12464)
- 0.0115188 Phosphatidylglycerol ditetradecanoyl + 0.0466491 Phosphatidylglycerol dihexadecanoyl + 0.0158583 Phosphatidylglycerol dioctadecanoyl + 0.0176025 Triglucosyl-1,2 dipalmitoylglycerol + 0.00423439 Triglucosyl-1,2 dimyristoylglycerol + 0.00612218 Triglucosyl-1,2 distearoylglycerol + 0.0130731 Triglucosyl-1,2 diisoheptadecanoylglycerol + 0.0307221 Triglucosyl-1,2 dianteisoheptadecanoylglycerol + 0.00202523 Triglucosyl-1,2 diisotetradecanoylglycerol + 0.0345623 Triglucosyl-1,2 diisopentadecanoylglycerol + 0.0585539 Triglucosyl-1,2 dianteisopentadecanoylglycerol + 0.00819188 Triglucosyl-1,2 diisohexadecanoylglycerol + 0.0342389 Diisoheptadecanoylphosphatidylglycerol + 0.0804838 Dianteisoheptadecanoylphosphatidylglycerol + 0.00550976 Diisotetradecanoylphosphatidylglycerol + 0.0927524 Diisopentadecanoylphosphatidylglycerol + 0.157168 Dianteisopentadecanoylphosphatidylglycerol + 0.0217076 Diisohexadecanoylphosphatidylglycerol + 0.0292466 Diglucosyl-1,2 dipalmitoylglycerol + 0.00710852 Diglucosyl-1,2 dimyristoylglycerol + 0.0100837 Diglucosyl-1,2 distearoylglycerol + 0.0216267 Diglucosyl-1,2 diisoheptadecanoylglycerol + 0.0508329 Diglucosyl-1,2 dianteisoheptadecanoylglycerol + 0.00339964 Diglucosyl-1,2 diisotetradecanoylglycerol + 0.057705 Diglucosyl-1,2 diisopentadecanoylglycerol + 0.0977851 Diglucosyl-1,2 dianteisopentadecanoylglycerol + 0.0136127 Diglucosyl-1,2 diisohexadecanoylglycerol + 0.0226171 Monoglucosyl-1,2 dipalmitoylglycerol + 0.00557848 Monoglucosyl-1,2 dimyristoylglycerol + 0.00769467 Monoglucosyl-1,2 distearoylglycerol + 0.0166061 Monoglucosyl-1,2 diisoheptadecanoylglycerol + 0.0390292 Monoglucosyl-1,2 dianteisoheptadecanoylglycerol + 0.00266797 Monoglucosyl-1,2 diisotetradecanoylglycerol + 0.0449513 Monoglucosyl-1,2 diisopentadecanoylglycerol + 0.0761584 Monoglucosyl-1,2 dianteisopentadecanoylglycerol + 0.0105264 Monoglucosyl-1,2 diisohexadecanoylglycerol + 0.00575028 Palmitoyllysylphophatidylglycerol + 0.00140149 Myristoyllysylphophatidylglycerol + 0.00197612 Stearoyllysylphophatidylglycerol + 0.0042445 Isoheptadecanoyllysylphophatidylglycerol + 0.00997457 Anteisoheptadecanoyllysylphophatidylglycerol + 0.000670226 Isotetradecanoyllysylphophatidylglycerol + 0.0113611 Isopentadecanoyllysylphophatidylglycerol + 0.0192478 Anteisopentadecanoyllysylphophatidylglycerol + 0.00267606 Isohexadecanoyllysylphophatidylglycerol + 0.00120806 Palmitoylcardiolipin (B. subtilis) + 0.000299945 Myristoylcardiolipin (B. subtilis) + 0.000408685 Stearoylcardiolipin (B. subtilis) + 0.00088427 Isoheptadecanoylcardiolipin (B. subtilis) + 0.00207778 Anteisoheptadecanoylcardiolipin (B. subtilis) + 0.00240926 Isopentadecanoylcardiolipin (B. subtilis) + 0.00408078 Anteisopentadecanoylcardiolipin (B. subtilis) + 0.000562093 Isohexadecanoylcardiolipin (B. subtilis) <=> Lipid composition of B. subtilis (rxn13568)